Ethidium
Gallus gallus, Comparative Toxicogenomics Database, MeSH D004996

Interactions in context:
- Ethidium inhibits the reaction [Arsenic Trioxide results in increased expression of CGAS protein] (PMID 39477583)
- Ethidium inhibits the reaction [Arsenic Trioxide results in increased expression of IFNW1 protein] (PMID 39477583)
- Ethidium inhibits the reaction [Arsenic Trioxide results in increased phosphorylation of IKBKB protein] (PMID 39477583)
- Ethidium inhibits the reaction [Arsenic Trioxide results in increased expression of IL1B protein] (PMID 39477583)
- Ethidium inhibits the reaction [Arsenic Trioxide results in increased expression of IRF7 mRNA] (PMID 39477583)
- Ethidium inhibits the reaction [Arsenic Trioxide results in increased phosphorylation of NFKB1 protein] (PMID 39477583)
- Ethidium inhibits the reaction [Arsenic Trioxide results in increased expression of TMEM173 protein] (PMID 39477583)
